# L-galactono-1,4-lactone:oxygen 3-oxidoreductase
KEGG reaction R00643

## Equation
L-Galactono-1,4-lactone + Oxygen <=> Ascorbate + Hydrogen peroxide

## Compounds
Oxygen (C00007, O2)
Hydrogen peroxide (C00027, H2O2)
Ascorbate (C00072, C6H8O6)
L-Galactono-1,4-lactone (C01115, C6H10O6)

## Substrate-product pairs
Ascorbate / L-Galactono-1,4-lactone (RC00195)
Oxygen / Hydrogen peroxide (RC02755)

## Pathways
Ascorbate and aldarate metabolism (map00053)
Metabolic pathways (map01100)

## Enzymes
L-galactonolactone oxidase (EC 1.3.3.12)

## Cross-references
RHEA: 20620
